fucoidan
Homo sapiens, Comparative Toxicogenomics Database, MeSH C007789

Fucoidan results in decreased expression of protein:
- BIRC2, BIRC5, CCL5, CCND2, MYC, RB1 (PMID 16201850)

Fucoidan results in decreased activity of protein:
- JUND, NFKB1, REL, RELA (PMID 16201850)

Fucoidan results in decreased secretion of protein:
- MMP2, TIMP1 (PMID 16364234)

Fucoidan results in increased expression of:
- CDKN1A (PMID 24333868)

Fucoidan results in decreased expression of:
- MMP9 (PMID 24333868)

Interactions in context:
- fucoidan inhibits the reaction [IL1B protein results in increased secretion of MMP3 protein] (PMID 16364234)
- Wortmannin inhibits the reaction [fucoidan results in decreased expression of MMP9] (PMID 24333868)

Effects on cell and tissue processes:
- fucoidan affects I-kappaB kinase/NF-kappaB signaling, in Urinary Bladder, Cell Line, Tumor (PMID 24333868)
- fucoidan affects negative regulation of cell migration, in Urinary Bladder, Cell Line, Tumor (PMID 24333868)
- [fucoidan results in decreased expression of MMP9] which affects negative regulation of cell migration, in Urinary Bladder, Cell Line, Tumor (PMID 24333868)
- Wortmannin inhibits the reaction [fucoidan affects negative regulation of cell migration], in Urinary Bladder, Cell Line, Tumor (PMID 24333868)
- fucoidan affects negative regulation of cell population proliferation, in Urinary Bladder, Cell Line, Tumor (PMID 24333868)
- fucoidan results in increased negative regulation of cell population proliferation, in HeLa Cells (PMID 20589741)
- fucoidan results in increased negative regulation of cell population proliferation, in HL-60 Cells (PMID 20589741)
- fucoidan results in increased negative regulation of cell population proliferation, in Prostate, Cell Line, Tumor (PMID 20589741)
- fucoidan results in increased negative regulation of cell population proliferation, in Pancreas, Cell Line, Tumor (PMID 20589741)
- fucoidan affects negative regulation of mitotic cell cycle, in Urinary Bladder, Cell Line, Tumor (PMID 24333868)
- fucoidan affects positive regulation of protein kinase B signaling, in Urinary Bladder, Cell Line, Tumor (PMID 24333868)
- Wortmannin inhibits the reaction [fucoidan affects positive regulation of protein kinase B signaling], in Urinary Bladder, Cell Line, Tumor (PMID 24333868)
